RHEA:82395: thiohydroxamate + S-adenosyl-L-methionine = fluopsin + S-adenosyl-L-homocysteine + H(+)

Left side:
- thiohydroxamate [N-hydroxymethanethioamide]: CHEBI:231920; formula CH3NOS, charge 0; SMILES ONC=S
- S-adenosyl-L-methionine [S-adenosyl-L-methionine zwitterion]: CHEBI:59789; formula C15H23N6O5S, charge 1; SMILES C[S+](CC[C@H]([NH3+])C(=O)[O-])C[C@H]1O[C@@H](n2cnc3c(N)ncnc32)[C@H](O)[C@@H]1O
Right side:
- fluopsin: CHEBI:231919; formula C2H5NOS, charge 0; SMILES CN(O)C=S
- S-adenosyl-L-homocysteine [S-adenosyl-L-homocysteine zwitterion]: CHEBI:57856; formula C14H20N6O5S, charge 0; SMILES Nc1ncnc2c1ncn2[C@@H]1O[C@H](CSCC[C@H]([NH3+])C(=O)[O-])[C@@H](O)[C@H]1O
- H(+) [hydron]: CHEBI:15378; formula H, charge 1; SMILES [H+]
Reaction SMILES (left to right): ONC=S.C[S+](CC[C@H]([NH3+])C(=O)[O-])C[C@H]1O[C@@H](N2C=NC3=C2N=CN=C3N)[C@H](O)[C@@H]1O>>CN(O)C=S.NC1=NC=NC2=C1N=CN2[C@@H]1O[C@H](CSCC[C@H]([NH3+])C(=O)[O-])[C@@H](O)[C@H]1O.[H+]
Status: approved, chemically balanced.

Enzymes curated in Swiss-Prot (1 proteins, 1 organisms):
- Pseudomonas aeruginosa (strain ATCC 15692 / DSM 22644 / CIP 104116 / JCM 14847 / LMG 12228 / 1C / PRS 101 / PAO1): flcA, S-adenosylmethionine-dependent methyltransferase FlcA (Q9HY94; physiological direction left-to-right; experimental; PMID:34793213)

Literature: PMID:34793213
